MNXR196562: reaction in the MetaNetX namespace

Reaction: UDP + Aloesin + H(+) = UDP-alpha-D-glucose + aloesone
Mass and charge balanced.
EC numbers: 2.4.1

The same reaction in each source database:
- MetaCyc RXN-10732: UDP-alpha-D-glucose + aloesone => aloesin + UDP + H+
